A tailoring enzyme of natural product biosynthesis.

Reaction 1: halogenation. chlorinates tryptophan to form 6-Cl-tryptophan (6-Cl-Trp)
  N[C@@H](Cc1c[nH]c2ccccc12)C(=O)O => N[C@@H](Cc1c[nH]c2cc(Cl)ccc12)C(=O)O (a chlorine atom is introduced in the indole ring of tryptophan.) [intermediate]
  reaction SMARTS: [#7:13]-[#6@@H:11](-[#6:10]-[c:7]1[c:8][n:9][c:5]2[c:4][c:3][c:2][c:1][c:6]12)-[#6:12](-[#8:15])=[O:16]>>[#7:13]-[#6@@H:11](-[#6:10]-[c:7]1[c:8][n:9][c:5]2[c:4][c:3]([Cl])[c:2][c:1][c:6]12)-[#6:12](-[#8:15])=[O:16]
  Rhea 56528, EC 1.14.19.59
  evidence: Heterologous expression, Inference from genomic data and chemical structure; doi:10.1002/cbic.201500670

References: doi:10.1002/cbic.201500670

The enzyme is ThnH, Tryptophan 6-halogenase (MITE MITE0000130; uniprot UPI00078E7F2F, genpept AMR44308.1).